Organism: Pseudomonas aeruginosa PAO1
Source: PAMDB

Proteins:
Glucose-6-phosphate isomerase (pgi, PA4732); Phosphoglycerate kinase (pgk, PA0552); Enolase (eno, PA3635); Glucokinase (glk, PA3193); fructose-1,6-bisphosphate aldolase Fructose-1,6-bisphosphate triosephosphate-lyase (fda, PA0555); Triosephosphate isomerase (tpiA, PA4748); Pyruvate kinase I (pykF, PA1498); Glyceraldehyde-3-phosphate dehydrogenase A (gapA, PA3195); Pyruvate kinase II (pykA, PA4329); probable aldolase (PA3430); probable aldolase (PA0224); probable glyceraldehyde-3-phosphate dehydrogenase triosephosphate dehydrogenase (PA2323); probable aldolase (PA2843); probable glyceraldehyde-3-phosphate dehydrogenase (PA3001); probable aldolase 4-hydroxy-2-oxoglutarate aldolase; 2-keto-3-deoxy-6-phosphogluconate aldolase (PA3131)

Metabolites:
Hydrogen ion; ATP; ADP; Water; NADH; NAD+; phosphate; pyruvate; phosphoenolpyruvate; glycerone phosphate; b-D-Glucose; 3-phospho-D-glycerate; D-glyceraldehyde 3-phosphate; 1,3-bisphospho-D-glycerate; 2-phospho-D-glycerate; β-D-glucose 6-phosphate; β-D-fructofuranose 6-phosphate; fructose 1,6-bisphosphate

Reactions of these enzymes among the pathway's metabolites:
1. fructose 1,6-bisphosphate <=> glycerone phosphate + D-glyceraldehyde 3-phosphate; enzyme: fructose-1,6-bisphosphate aldolase Fructose-1,6-bisphosphate triosephosphate-lyase (fda), probable aldolase (PA3430), probable aldolase (PA2843), probable aldolase 4-hydroxy-2-oxoglutarate aldolase; 2-keto-3-deoxy-6-phosphogluconate aldolase (PA3131)

Pathway: glycolysis III (from glucose) (ANAGLYCOLYSIS-PWY)